Biotin biosynthesis in Stenotrophomonas maltophilia (strain K279a)

Class: Cofactor biosynthesis

Member: 8-amino-7-oxononanoate synthase, gene bioF (Smlt4460), UniProt B2FLM5, EC 2.3.1.47
  6-carboxyhexanoyl-[ACP] + L-alanine + H(+) = (8S)-8-amino-7-oxononanoate + holo-[ACP] + CO2 [RHEA:42288]
  Cofactors: pyridoxal 5'-phosphate
  Evidence for the pathway: by sequence model
Member: Pimeloyl-[acyl-carrier protein] methyl ester esterase, gene bioH (Smlt4461), UniProt B2FLM6, EC 3.1.1.85
  6-carboxyhexanoyl-[ACP] methyl ester + H2O = 6-carboxyhexanoyl-[ACP] + methanol + H(+) [RHEA:42700]
  Location: Cytoplasm
  Evidence for the pathway: by sequence model

Sub-pathway: biotin from 7,8-diaminononanoate
Step 2 of 2: Biotin synthase, gene bioB (Smlt4459), UniProt B2FLM4, EC 2.8.1.6
  (4R,5S)-dethiobiotin + (sulfur carrier)-SH + 2 reduced [2Fe-2S]-[ferredoxin] + 2 S-adenosyl-L-methionine = (sulfur carrier)-H + biotin + 2 5'-deoxyadenosine + 2 L-methionine + 2 oxidized [2Fe-2S]-[ferredoxin] [RHEA:22060]
  Cofactors: [4Fe-4S] cluster, [2Fe-2S] cluster
  Evidence for the pathway: by sequence model
